One lipid class (a kind of Ganglioside GQ1b alpha), from SwissLipids.
SMILES: CCCCCCCCCCCCC\C=C\[C@@H](O)[C@H](CO[C@@H]1O[C@H](CO)[C@@H](O[C@@H]2O[C@H](CO)[C@H](O[C@@H]3O[C@H](CO[C@@]4(C[C@H](O)[C@@H](NC(C)=O)[C@@H](O4)[C@H](O)[C@H](O)CO)C([O-])=O)[C@H](O)[C@H](O[C@@H]4O[C@H](CO)[C@H](O)[C@H](O[C@@]5(C[C@H](O)[C@@H](NC(C)=O)[C@@H](O5)[C@H](O)[C@H](O)CO)C([O-])=O)[C@H]4O)[C@H]3NC(C)=O)[C@H](O[C@@]3(C[C@H](O)[C@@H](NC(C)=O)[C@@H](O3)[C@H](O)[C@@H](CO)O[C@@]3(C[C@H](O)[C@@H](NC(C)=O)[C@@H](O3)[C@H](O)[C@H](O)CO)C([O-])=O)C([O-])=O)[C@H]2O)[C@H](O)[C@H]1O)NC([*])=O

Together, these records describe Ganglioside GQ1b alpha (d18:1(4E)).